NADP-dependent L-serine/L-allo-threonine dehydrogenase ydfG (ydfG, b1539, UniProt P39831)

Organism: Escherichia coli K-12 MG1655
EC: 1.1.1.381, 1.1.1.298, 1.1.1.276
General function: Involved in oxidoreductase activity
Specific function: Catalyzes the NADP-dependent oxidation of L-allo- threonine to L-2-amino-3-keto-butyrate, which is spontaneously decarboxylated into aminoacetone. Also acts on L-serine, D-serine, D-threonine, D-3-hydroxyisobutyrate, L-3-hydroxyisobutyrate, D- glycerate and L-glycerate

Metabolites:
2-Aminomalonate semialdehyde; 3-Hydroxyisobutyric acid; 3-Hydroxypropanoate; Aminoacetone; Carbon dioxide; D-Serine; D-Threonine; Hydrogen ion; L-2-Amino-3-oxobutanoic acid; L-Allothreonine; L-Serine; Malonic semialdehyde; NADP; NADPH

Gene Ontology:
Function: binding; catalytic activity; oxidoreductase activity
Process: metabolic process; oxidation reduction

References:
PMID 9097039, PMID 9278503, PMID 7984428, PMID 12535615, PMID 16738553, PMID 8226676, PMID 9298646